# Abcb1a (ATP-dependent translocase ABCB1, P21447), Mus musculus

Lipid metabolism enzyme curated in SwissLipids (SLP:000000383). Curated reactions: 4.

- ATP + 1,2-diacyl-sn-glycero-3-phosphocholine + H2O => H+ + phosphate + 1,2-diacyl-sn-glycero-3-phosphocholine + ADP [RHEA:38584]
- H2O + 1,2-diacyl-sn-glycero-3-phosphoethanolamine + ATP => 1,2-diacyl-sn-glycero-3-phosphoethanolamine + phosphate + ADP + H+ [RHEA:36440]
- H2O + ATP + Glucosyl ceramide (d18:1(4E)) => phosphate + H+ + ADP + Glucosyl ceramide (d18:1(4E)) [RHEA:38944]
- H2O + ATP + Sphingomyelin (d18:1(4E)) => H+ + Sphingomyelin (d18:1(4E)) + ADP + phosphate [RHEA:38904]